# Picrasma wood and sodium bicarbonate
KEGG drug D08709

Properties:
* Component: Picrasma wood, Sodium bicarbonate

Efficacy:
* Stomachic

Interactions:
* DDI search

Classification:
* Therapeutic category of drugs in Japan > 2  Agents affecting individual organs > 23  Digestive organ agents > 233  Stomachics and digestives > 2339  Others

Comment:
* Therapeutic category: 2339
* Product: D08709<JP>

Cross-references:
* PubChem: 96025392
